Curated chemical-gene interactions, Comparative Toxicogenomics Database
Organism: Cricetulus griseus

The compound analog results in increased mutagenesis of gene:
- TP53 (PMID 10682588)

Effects on cell and tissue processes:
- the compound analog results in increased cellular response to DNA damage stimulus, in Lung, Cells, Cultured (PMID 6085263)
- the compound analog results in increased cellular response to DNA damage stimulus, in CHO Cells (PMID 6085263)

Compound: Particulate Matter (MeSH D052638)
